Kinetic measurements of one enzymatic reaction
Aeromonas hydrophila: beta-lactamase (EC 3.5.2.6), Q6X1Y9. Source: An overview of the kinetic parameters of class B beta-lactamases (PMID 8471035).
  - forward direction; rate law Michaelis-Menten; recombinant; pH 7, 30 °C; kcat/Km(Cefuroxime) 3500 M^-1 s^-1, kcat 0.07 s^-1, Km(Cefuroxime) 2e-05 ± 3e-06 M
Bacillus cereus: beta-lactamase (EC 3.5.2.6), P14488. Source: An overview of the kinetic parameters of class B beta-lactamases (PMID 8471035).
  - forward direction; rate law Michaelis-Menten; pH 6, 30 °C; Km(Cefuroxime) 4.5e-05 ± 5e-06 M, kcat 35 s^-1, kcat/Km(Cefuroxime) 7.8e+05 M^-1 s^-1
Bacteroides fragilis: beta-lactamase (EC 3.5.2.6), ccrA (P25910). Source: Biochemical characterization of the metallo-beta-lactamase CcrA from Bacteroides fragilis TAL3636 (PMID 1510410).
  - forward direction; rate law Michaelis-Menten; recombinant; pH 7.2, 25 °C; kcat 29 s^-1, Km(Cefuroxime) 4.2e-06 M
Citrobacter diversus: beta-lactamase (EC 3.5.2.6).
  - forward direction; rate law Michaelis-Menten; pH 7.2, 30 °C; kcat/Km(Cefuroxime) 7.7e+05 ± 1.3e+05 M^-1 s^-1, Km(Cefuroxime) 7e-05 ± 7e-06 M, concentration(Cefuroxime) 5e-05 to 0.0002 M, kcat 54 ± 4 s^-1
  - forward direction; rate law Michaelis-Menten; pH 7.2, 30 °C; Km(Cefuroxime) 7.2e-05 ± 5e-06 M, kcat/Km(Cefuroxime) 4e+05 ± 6e+04 M^-1 s^-1, concentration(Cefuroxime) 5e-05 to 0.0002 M, kcat 30 ± 3 s^-1
Citrobacter freundii: beta-lactamase (EC 3.5.2.6).
  - forward direction; pH 8.2; concentration(unknown compound) 1e-05 to 0.02 mg/ml, Km(Cefuroxime) 2e-08 ± 2e-09 M, concentration(Cefuroxime) 1e-07 to 0.0001 M, kcat 0.04 ± 0.007 s^-1, kcat/Km(Cefuroxime) 2e-06 ± 3e-07 M^-1 s^-1
Enterobacter cloacae: beta-lactamase (EC 3.5.2.6).
  - forward direction; pH 8.2; kcat 0.05 ± 0.006 s^-1, concentration(Cefuroxime) 2e-08 to 0.0001 M, kcat/Km(Cefuroxime) 3.1e-06 ± 3.5e-07 M^-1 s^-1, Km(Cefuroxime) 1.6e-08 ± 3e-09 M, concentration(unknown compound) 6e-06 to 0.02 mg/ml
  - forward direction; pH 8.2; kcat 0.05 ± 0.002 s^-1, concentration(unknown compound) 6e-06 to 0.02 mg/ml, kcat/Km(Cefuroxime) 3.1e-06 ± 1e-07 M^-1 s^-1, Km(Cefuroxime) 1.6e-08 ± 1e-09 M, concentration(Cefuroxime) 1e-08 to 0.0001 M
  - forward direction; rate law Michaelis-Menten; recombinant; pH 7, 30 °C; kcat 0.024 s^-1, kcat/Km(Cefuroxime) 3.3e+05 M^-1 s^-1, Km(Cefuroxime) 7e-08 M
Enterobacter cloacae: beta-lactamase (EC 3.5.2.6), ampC (P05364). Source: Kinetics of turnover of cefotaxime by the Enterobacter cloacae P99 and GCl beta-lactamases: two free enzyme forms of the P99 beta-lactamase detected by a combination of pre- and post-steady state kinetics (PMID 14992604).
  - forward direction; rate law Michaelis-Menten; pH 7.5, 25 °C; kcat 0.28 ± 0.01 s^-1, concentration(Cefuroxime) 2e-06 to 0.0001 M, Km(Cefuroxime) 5.6e-06 ± 7e-07 M, kcat/Km(Cefuroxime) 5e+04 M^-1 s^-1, concentration(unknown compound) 1e-06 M
Escherichia coli: beta-lactamase (EC 3.5.2.6).
  - forward direction; recombinant; kcat/Km(Cefuroxime) 2e+05 M^-1 s^-1, Km(Cefuroxime) 9.3e-05 ± 7e-06 M, kcat 22 ± 3 s^-1
  - forward direction; recombinant; Km(Cefuroxime) 4.4e-05 ± 5e-06 M, kcat 4 ± 0.3 s^-1, kcat/Km(Cefuroxime) 1e+05 M^-1 s^-1
  - forward direction; pH 7, 37 °C; kcat 3 ± 0.6 s^-1, Km(Cefuroxime) 0.001 ± 0.0003 M, kcat/Km(Cefuroxime) 0 to 1e+04 M^-1 s^-1
  - forward direction; pH 7, 37 °C; kcat/Km(Cefuroxime) 3.1e+05 M^-1 s^-1, Km(Cefuroxime) 9e-05 ± 1.35e-05 M, kcat 28 ± 5.6 s^-1
  - forward direction; pH 8.2; concentration(unknown compound) 4e-06 to 0.0086 mg/ml, kcat 0.15 ± 0.04 s^-1, kcat/Km(Cefuroxime) 1e-06 ± 1.6e-07 M^-1 s^-1, concentration(Cefuroxime) 4e-08 to 0.0001 M, Km(Cefuroxime) 1.5e-07 ± 2e-08 M
  - forward direction; recombinant; kcat 0.6 ± 0.1 s^-1, Km(Cefuroxime) 0.00018 ± 1.2e-05 M, kcat/Km(Cefuroxime) 3000 M^-1 s^-1
  - forward direction; recombinant; Km(Cefuroxime) 8.1e-05 ± 9e-06 M, kcat 1.6 ± 0.4 s^-1, kcat/Km(Cefuroxime) 1e+05 M^-1 s^-1
Escherichia coli: beta-lactamase (EC 3.5.2.6). Source: Kinetic properties of four plasmid-mediated AmpC beta-lactamases (PMID 16189104).
  - forward direction; rate law Michaelis-Menten; recombinant; pH 7, 30 °C; kcat/Km(Cefuroxime) 7.4e+05 M^-1 s^-1, kcat 0.12 s^-1, Km(Cefuroxime) 1.9e-08 M
  - forward direction; rate law Michaelis-Menten; recombinant; pH 7, 30 °C; Km(Cefuroxime) 6e-07 M, kcat 3.4 s^-1, kcat/Km(Cefuroxime) 5.7e+06 M^-1 s^-1
  - forward direction; rate law Michaelis-Menten; recombinant; pH 7, 30 °C; kcat 0.02 s^-1, Km(Cefuroxime) 5e-09 M, kcat/Km(Cefuroxime) 4e+06 ± 4e+05 M^-1 s^-1
  - forward direction; rate law Michaelis-Menten; recombinant; pH 7, 30 °C; kcat 0.017 s^-1, Km(Cefuroxime) 1.1e-09 M, kcat/Km(Cefuroxime) 1.5e+07 M^-1 s^-1
Escherichia coli: beta-lactamase (EC 3.5.2.6), ampC (P00811). Source: Catalytic mechanism of active-site serine beta-lactamases: role of the conserved hydroxy group of the Lys-Thr(Ser)-Gly triad (PMID 8042993).
  - forward direction
  - forward direction; rate law Michaelis-Menten; recombinant; Km(Cefuroxime) 8.7e-08 ± 7e-09 M, kcat 0.05 ± 0.001 s^-1, kcat/Km(Cefuroxime) 5.75e+05 ± 5e+04 M^-1 s^-1
Escherichia coli: beta-lactamase (EC 3.5.2.6), TEM-1 (Q6SJ61). Source: Catalytic mechanism of active-site serine beta-lactamases: role of the conserved hydroxy group of the Lys-Thr(Ser)-Gly triad (PMID 8042993).
  - forward direction; rate law Michaelis-Menten; recombinant; pH 7, 30 °C; kcat/Km(Cefuroxime) 5700 ± 1300 M^-1 s^-1, Km(Cefuroxime) 0.00105 ± 0.00015 M, kcat 6 ± 1 s^-1
  - forward direction
Escherichia coli: beta-lactamase (EC 3.5.2.6), bla (Q8KSA6). Source: Molecular and kinetic comparison of the novel extended-spectrum beta-lactamases CTX-M-25 and CTX-M-26 (PMID 15561863).
  - forward direction; recombinant; pH 7, 37 °C; Km(Cefuroxime) 4.4e-05 M, kcat/Km(Cefuroxime) 4.3e+06 M^-1 s^-1, kcat 190 s^-1
Fluoribacter gormanii: beta-lactamase (EC 3.5.2.6), blaFEZ-1 (Q9K578). Source: Probing the specificity of the subclass B3 FEZ-1 metallo-beta-lactamase by site-directed mutagenesis (PMID 15159411).
  - forward direction; cofactor Zn2+; rate law Michaelis-Menten; recombinant; pH 6, 30 °C; kcat/Km(Cefuroxime) 6.6e+06 M^-1 s^-1, Km(Cefuroxime) 5e-05 M, concentration(Zn2+) 4e-07 M, kcat 320 s^-1
  - forward direction; cofactor Zn2+
  - forward direction; cofactor Zn2+; rate law Michaelis-Menten; recombinant; pH 6, 30 °C; concentration(Zn2+) 0.0001 M, Km(Cefuroxime) 2.5e-05 M, kcat/Km(Cefuroxime) 9.4e+06 M^-1 s^-1, kcat 330 s^-1
Klebsiella pneumoniae: beta-lactamase (EC 3.5.2.6), Q79F59. Source: Characterization of the active-site residues asparagine 167 and lysine 161 of the IMP-1 metallo beta-lactamase (PMID 11287151).
  - forward direction; cofactor Zn2+; recombinant; pH 7; kcat 58 s^-1, kcat/Km(Cefuroxime) 7e+07 M^-1 s^-1, Km(Cefuroxime) 8.3e-07 M
  - forward direction; cofactor Zn2+
Klebsiella pneumoniae: beta-lactamase (EC 3.5.2.6), blaCTX-M-26 (Q8GD10). Source: Molecular and kinetic comparison of the novel extended-spectrum beta-lactamases CTX-M-25 and CTX-M-26 (PMID 15561863).
  - forward direction; recombinant; pH 7, 37 °C; Km(Cefuroxime) 0.0003 M, kcat/Km(Cefuroxime) 7e+04 M^-1 s^-1, kcat 21 s^-1
Moraxella catarrhalis: beta-lactamase (EC 3.5.2.6), bla (Q49095). Source: Characterization of cell-bound papain-soluble beta-lactamases in BRO-1 and BRO-2 producing strains of Moraxella (Branhamella) catarrhalis and Moraxella nonliquefaciens (PMID 1396750).
  - forward direction; rate law Michaelis-Menten; pH 7, 30 °C; concentration(Cefuroxime) 2.8e-05 to 0.00028 M, kcat/Km(Cefuroxime) 8.6e+04 M^-1 s^-1, Km(Cefuroxime) 5.6e-05 M, kcat 4.8 s^-1
Moraxella catarrhalis: beta-lactamase (EC 3.5.2.6), bla (Q59514). Source: Characterization of cell-bound papain-soluble beta-lactamases in BRO-1 and BRO-2 producing strains of Moraxella (Branhamella) catarrhalis and Moraxella nonliquefaciens (PMID 1396750).
  - forward direction; rate law Michaelis-Menten; pH 7, 30 °C; kcat/Km(Cefuroxime) 6.1e+04 M^-1 s^-1, kcat 4.1 s^-1, concentration(Cefuroxime) 3.4e-05 to 0.00034 M, Km(Cefuroxime) 6.8e-05 M
Mycobacterium tuberculosis: beta-lactamase (EC 3.5.2.6), blaC (P9WKD3). Source: Irreversible inhibition of the Mycobacterium tuberculosis beta-lactamase by clavulanate (PMID 17915954).
  - forward direction; rate law Michaelis-Menten; recombinant; Km(Cefuroxime) 0.0051 ± 0.0012 M, kcat/Km(Cefuroxime) 1600 ± 616.7 M^-1 s^-1, kcat 8.167 ± 2.5 s^-1, concentration(unknown compound) 1.7e-09 to 3e-07 M
Nocardia farcinica: beta-lactamase (EC 3.5.2.6), bla (Q5YXD6). Source: Biochemical-genetic analysis and distribution of FAR-1, a class A beta-lactamase from Nocardia farcinica (PMID 10390216).
  - forward direction; recombinant; pH 7, 30 °C; kcat 3.3 s^-1, kcat/Km(Cefuroxime) 4e-09 M s^-1, Km(Cefuroxime) 0.0005 M
Providencia stuartii: beta-lactamase (EC 3.5.2.6), bla TEM-60 (O68473). Source: Ceftazidime and aztreonam resistance in Providencia stuartii: characterization of a natural TEM-derived extended-spectrum beta-lactamase, TEM-60 (PMID 9624494).
  - forward direction; rate law Michaelis-Menten; recombinant; Km(Cefuroxime) 3.1e-05 M, kcat/Km(Cefuroxime) 1.2e+05 M^-1 s^-1, kcat 3.7 s^-1
Pseudomonas aeruginosa: beta-lactamase (EC 3.5.2.6).
  - forward direction; pH 8.2; kcat/Km(Cefuroxime) 2.5e-06 ± 4e-07 M^-1 s^-1, concentration(unknown compound) 6e-06 to 0.014 mg/ml, Km(Cefuroxime) 2e-08 ± 3e-09 M, kcat 0.05 ± 0.007 s^-1, concentration(Cefuroxime) 2e-08 to 0.0001 M
Pseudomonas aeruginosa: beta-lactamase (EC 3.5.2.6), blaVIM-13 (Q2HY42). Source: Characterization of the new metallo-beta-lactamase VIM-13 and its integron-borne gene from a Pseudomonas aeruginosa clinical isolate in Spain (PMID 18644957).
  - forward direction; cofactor Zn2+; rate law Michaelis-Menten; recombinant; pH 7.5, 25 °C; Km(Cefuroxime) 5.6e-05 ± 5e-06 M, kcat/Km(Cefuroxime) 5e+06 M^-1 s^-1, concentration(Zn2+) 5e-05 M, kcat 283 ± 99 s^-1
Pseudomonas aeruginosa: beta-lactamase (EC 3.5.2.6), bla(BEL1) (Q3SAW3). Source: BEL-1, a novel clavulanic acid-inhibited extended-spectrum beta-lactamase, and the class 1 integron In120 in Pseudomonas aeruginosa (PMID 16127048).
  - forward direction; recombinant; pH 7, 30 °C; Km(Cefuroxime) 4e-05 M, kcat 10 s^-1, kcat/Km(Cefuroxime) 2.5e+05 M^-1 s^-1
Pseudomonas aeruginosa: beta-lactamase (EC 3.5.2.6), blaVIM (Q9XAY4). Source: Characterization of the new metallo-beta-lactamase VIM-13 and its integron-borne gene from a Pseudomonas aeruginosa clinical isolate in Spain (PMID 18644957).
  - forward direction; cofactor Zn2+; rate law Michaelis-Menten; recombinant; pH 7.5, 25 °C; kcat/Km(Cefuroxime) 1.6e+06 M^-1 s^-1, Km(Cefuroxime) 0.000148 ± 3.6e-05 M, kcat 239 ± 22 s^-1, concentration(Zn2+) 5e-05 M
Serratia fonticola: beta-lactamase (EC 3.5.2.6), P80545. Source: Characterization and amino acid sequence analysis of a new oxyimino cephalosporin-hydrolyzing class A beta-lactamase from Serratia fonticola CUV (PMID 9300809).
  - forward direction; rate law Michaelis-Menten; recombinant; pH 7, 37 °C; kcat/Km(Cefuroxime) 2.7e+07 M^-1 s^-1, kcat 540 s^-1, Km(Cefuroxime) 2e-05 M
Serratia marcescens: beta-lactamase (EC 3.5.2.6), ampC (P18539). Source: Properties of a class C beta-lactamase from Serratia marcescens (PMID 3548700).
  - forward direction; rate law Michaelis-Menten; pH 8.2, 30 °C; kcat/Km(Cefuroxime) 1.3e+06 M^-1 s^-1, Km(Cefuroxime) 6e-07 ± 6e-08 M, kcat 0.8 ± 0.15 s^-1, concentration(Cefuroxime) 0.0002 M
Shewanella livingstonensis: beta-lactamase (EC 3.5.2.6), bla (Q53BU1). Source: Genetic and biochemical characterization of the chromosome-encoded class B beta-lactamases from Shewanella livingstonensis (SLB-1) and Shewanella frigidimarina (SFB-1) (PMID 15772146).
  - forward direction; rate law Michaelis-Menten; recombinant; pH 7, 30 °C; Km(Cefuroxime) 4e-06 M
Staphylococcus aureus: beta-lactamase (EC 3.5.2.6), blaZ (P00807). Source: Characterization of four beta-lactamases produced by Staphylococcus aureus (PMID 1605608).
  - forward direction; pH 6, 37 °C; Km(Cefuroxime) 0.000378 ± 6.4e-05 M, concentration(Cefuroxime) 1.11e-05 to 0.0001 M, kcat 0.009 ± 0.001 s^-1
Stenotrophomonas maltophilia: beta-lactamase (EC 3.5.2.6).
  - forward direction; rate law Michaelis-Menten; recombinant; pH 7, 25 °C; kcat 53 ± 9 s^-1, concentration(Cefuroxime) 1.3e-05 to 0.0013 M, Km(Cefuroxime) 0.00013 ± 4e-05 M, kcat/Km(Cefuroxime) 4.1e+05 M^-1 s^-1
Stenotrophomonas maltophilia: beta-lactamase (EC 3.5.2.6), blaS (O51899). Source: An overview of the kinetic parameters of class B beta-lactamases (PMID 8471035).
  - forward direction; rate law Michaelis-Menten; pH 7, 35 °C; kcat 80 s^-1, kcat/Km(Cefuroxime) 2.7e+06 M^-1 s^-1, Km(Cefuroxime) 3e-05 ± 3e-06 M

Reaction: H2O + Cefuroxime <-> Substituted beta-amino acid (SABIO-RK)